ProstaglandinF2a (made or released through CBR1)
Organism: Homo sapiens

Receptors in cell-cell communication lists:
1. PTGFR (Prostaglandin F2-alpha receptor): listed by CellPhoneDB v5; Signaling by Prostaglandin; ligand-receptor